Ortholog: Ly-6/uPAR domain-containing protein 8
KEGG ortholog K25371
Symbol: LYPD8

Functional classification:
* KEGG Orthology (KO) > Not Included in Pathway or Brite > Unclassified: signaling and cellular processes > Signaling proteins

Genes in model organisms:
* Homo sapiens (human): LYPD8
* Mus musculus (house mouse): Lypd8
* Rattus norvegicus (rat): Lypd8

Cross-references:
* TC: 8.A.31.1

References:
* Xu J et al. LYPD8 regulates the proliferation and migration of colorectal cancer cells through inhibiting the secretion of IL6 and TNFalpha. Oncol Rep 41:2389-2395 (2019) doi:10.3892/or.2019.7034
* Okumura R et al. Lypd8 promotes the segregation of flagellated microbiota and colonic epithelia. Nature 532:117-21 (2016) doi:10.1038/nature17406
